EC 2.3.1.5: arylamine N-acetyltransferase (BRENDA) (part 4 of 10)
Reaction: acetyl-CoA + an arylamine = CoA + an N-acetylarylamine

Madikane, V.E.; Bhakta, S.; Russell, A.J.; Campbell, W.E.; Claridge, T.D.; Elisha, B.G.; Davies, S.G.; Smith, P.; Sim, E. Inhibition of mycobacterial arylamine N-acetyltransferase contributes to anti-mycobacterial activity of Warburgia salutaris (2007), Bioorg. Med. Chem., 15, 3579-3586.
Organisms: Mycobacterium tuberculosis, Mycobacterium tuberculosis H37Rv, Mycolicibacterium smegmatis, Mycobacterium tuberculosis variant bovis
Protein: Pasteur [Mycobacterium tuberculosis variant bovis]
Natural substrates and products: acetyl-CoA + an arylamine -> CoA + an N-acetylarylamine [Mycolicibacterium smegmatis, Mycobacterium tuberculosis, Mycobacterium tuberculosis variant bovis, Mycobacterium tuberculosis H37Rv]
Substrates and products: acetyl-CoA + isoniazid -> CoA + N-acetyl-isoniazid [Mycolicibacterium smegmatis, Mycobacterium tuberculosis variant bovis]; acetyl-CoA + isoniazid -> ? [Mycolicibacterium smegmatis]
Cofactors: acetyl-CoA [Mycolicibacterium smegmatis, Mycobacterium tuberculosis, Mycobacterium tuberculosis variant bovis]
Inhibitors (-): 11alpha-hydroxycinnamosmolide (a drimane sesquiterpenoid lactone from Warburgia salutaris inhibits the purified mycobacterial enzyme and contributes to the anti-mycobacterial activity of Warburgia salutaris) [Mycobacterium tuberculosis]; 11alpha-hydroxycinnamosmolide (a drimane sesquiterpenoid lactone from Warburgia salutaris inhibits the purified mycobacterial enzyme and contributes to the anti-mycobacterial activity of Warburgia salutaris, the component or extract has no effect on a Nat-deficient Mycobacterium bovis strain; a drimane sesquiterpenoid lactone isolated from Warburgia salutaris. Compound inhibits the growth of Mycobacterium bovis BCG wild-type in a dose-dependent fashion, while it had little effect of the growth of Mycobacterium bovis BCG nat deleted mutant) [Mycobacterium tuberculosis variant bovis]; 11alpha-hydroxycinnamosmolide (a drimane sesquiterpenoid lactone from Warburgia salutaris inhibits the purified mycobacterial enzyme and contributes to the anti-mycobacterial activity of Warburgia salutaris, 35% inhibition of the recombinant enzyme at 0.5 mg/ml; a novel drimane sesquiterpenoid lactone isolated from Warburgia salutaris. Compound inhibits recombinant NAT activity of Mycobacterium smegmatis (35% inhibition of acetylation at 0.5 mg/mL). Compound exhibits anti-mycobacterial activity against Mycobacterium tuberculosis H37Rv and Mycobacterium bovis BCG Pasteur. Compound does not inhibit growth of Escherichia coli and is not toxic to cultured mammalian macrophage cells at the concentrations at which anti-mycobacterial activity is observed; isolated from the bark of Warburgia salutaris) [Mycolicibacterium smegmatis]; Warburgia salutaris extract [Mycolicibacterium smegmatis]
Temperature optimum: 37 °C (assay at) [Mycolicibacterium smegmatis, Mycobacterium tuberculosis variant bovis]; 37 °C (activity assay) [Mycolicibacterium smegmatis]
Cloning: expressed in Escherichia coli as a His-tagged fusion protein [Mycolicibacterium smegmatis]; expression of N-terminally His6-tagged NAT in Escherichia coli strain BL21(DE3) [Mycolicibacterium smegmatis]; the open-reading frame of the gene for Mycobacterium smegmatis N-acetyltransferase plus an N-terminal hexa-histidine tag is expressed in Escherichia coli BL21DE3-pLysS cells [Mycolicibacterium smegmatis]
Purification: recombinant N-terminally His6-tagged NAT from Escherichia coli strain BL21(DE3) by nickel affinity chromatography [Mycolicibacterium smegmatis]; using Ni-NTA agarose, the hexa-his-tag is removed by thrombin cleavage [Mycolicibacterium smegmatis]; using using Ni-NTA agarose [Mycolicibacterium smegmatis]
Application: drug development (the enzyme is a target for development of anti-mycobacterial drugs) [Mycolicibacterium smegmatis, Mycobacterium tuberculosis, Mycobacterium tuberculosis variant bovis]; medicine (results show that Warburgia salutaris is a useful source of anti-tubercular compounds for further analysis and supports the hypothesis of a link between NAT inhibition and antimycobacterial activity) [Mycolicibacterium smegmatis, Mycobacterium tuberculosis variant bovis]; medicine (Warburgia salutaris is a useful source of anti-tubercular compounds for further analysis and supports the hypothesis of a link between NAT inhibition and anti-mycobacterial activity) [Mycolicibacterium smegmatis]
Names used: arylamine N-acetyltransferase [Mycolicibacterium smegmatis, Mycobacterium tuberculosis variant bovis]; arylamine N-acetyltransferase C [Mycolicibacterium smegmatis]; MSNAT [Mycolicibacterium smegmatis]; NAT [Mycolicibacterium smegmatis, Mycobacterium tuberculosis, Mycobacterium tuberculosis variant bovis]

Westwood, I.M.; Sim, E. Kinetic characterization of arylamine N-acetyltransferase from Pseudomonas aeruginosa (2007), BMC Biochem., 8, 3.
Organisms: Pseudomonas aeruginosa
Reaction and mechanism: acetyl-CoA + an arylamine = CoA + an N-acetylarylamine (ping pong reaction mechanism, kinetic mechanism, overview)
Natural substrates and products: acetyl-CoA + an arylamine -> CoA + an N-acetylarylamine (catalytic pathway, overview); the enzyme is an important drug- and carcinogen metabolising enzyme that catalyses the transfer of an acetyl group from a donor, such as acetyl coenzyme A, to an aromatic or heterocyclic amine, hydrazine, hydrazide or N-hydroxylamine acceptor substrate
Substrates and products: 4-nitrophenyl acetate + 2-aminofluorene -> 4-nitrophenol + N-acetyl-2-aminofluorene; 4-nitrophenyl acetate + 4-aminobenzoic acid -> 4-nitrophenol + N-acetyl-4-aminobenzoic acid; 4-nitrophenyl acetate + 4-anisidine -> 4-nitrophenol + N-acetyl-4-anisidine; 4-nitrophenyl acetate + 5-aminosalicylic acid -> 4-nitrophenol + N-acetyl-5-aminosalicylic acid; 4-nitrophenyl acetate + aniline -> 4-nitrophenol + N-acetyl-aniline; 4-nitrophenyl acetate + hydralazine -> 4-nitrophenol + N-acetyl-hydralazine; 4-nitrophenyl acetate + isoniazid -> 4-nitrophenol + N-acetyl-isoniazid; acetyl-CoA + 2-aminofluorene -> CoA + N-acetyl-2-aminofluorene; acetyl-CoA + 2-aminofluorene -> ?; acetyl-CoA + 5-aminosalicylic acid -> CoA + N-acetyl-5-aminosalicylic acid; acetyl-CoA + 5-aminosalicylic acid -> CoA + 5-acetylaminosalicylic acid; acetyl-CoA + aniline -> ?; acetyl-CoA + aniline -> CoA + N-acetyl-aniline; acetyl-CoA + hydralazine -> ?; acetyl-CoA + hydralazine -> CoA + N-acetyl-hydralazine; acetyl-CoA + isoniazid -> CoA + N-acetyl-isoniazid; acetyl-CoA + isoniazid -> ?; acetyl-CoA + p-aminobenzoic acid -> ?; acetyl-CoA + p-aminobenzoic acid -> CoA + N-acetyl-4-aminobenzoic acid; acetyl-CoA + p-anisidine -> ?; acetyl-CoA + p-anisidine -> CoA + N-acetyl-anisidine; NAT acceptor substrate specificity, overview; enzyme follows a Ping Pong Bi Bi kinetic mechanism; p-nitrophenyl acetate + 2-aminofluorene -> p-nitrophenol + N-acetyl-2-aminofluorene; p-nitrophenyl acetate + 5-aminosalicylic acid -> p-nitrophenol + 5-acetylaminosalicylic acid; p-nitrophenyl acetate + aniline -> p-nitrophenol + N-acetyl-aniline; p-nitrophenyl acetate + hydralazine -> p-nitrophenol + N-acetyl-hydralazine; p-nitrophenyl acetate + isoniazid -> p-nitrophenol + N-acetyl-isoniazid; p-nitrophenyl acetate + p-aminobenzoic acid -> p-nitrophenol + N-acetyl-4-aminobenzoic acid; p-nitrophenyl acetate + p-anisidine -> p-nitrophenol + N-acetyl-4-anisidine; p-nitrophenylacetate + 2-aminofluorene -> ?; p-nitrophenylacetate + 5-aminosalicylic acid -> 4-nitrophenol + N-acetyl-5-aminosalicylate; p-nitrophenylacetate + aniline -> ?; p-nitrophenylacetate + hydralazine -> ?; p-nitrophenylacetate + isoniazid -> ?; p-nitrophenylacetate + p-aminobenzoic acid -> ?; p-nitrophenylacetate + p-anisidine -> ?
Cofactors: acetyl-CoA
Inhibitors (-): 5-aminosalicylic acid (substrate inhibition; substrate inhibition, in which the substrate binds both to the free form of the enzyme and the acetyl coenzyme A-enzyme complex in non-productive reaction pathways; substrate inhibition through 5-aminosalicylic acid in which the substrate binds both to the free form of the enzyme and the acetyl coenzyme A-enzyme complex)
KM: kinetics analysis, kinetic mechanism, determination of the half-life of the acetylated enzyme intermediate as 270 s, overview; 0.136 mM for acetyl-CoA (concentration p-anisidine: 200 nM, reaction: acetyl-CoA + p-anisidine); 0.219 mM for 5-aminosalicylic acid; 0.466 mM for acetyl-CoA (concentration p-anisidine: 2 mM, reaction: acetyl-CoA + p-anisidine); 1.02 mM for acetyl-CoA; 1.02 mM for 5-aminosalicylic acid
kcat: 434 s-1 for 5-aminosalicylic acid
Specific activity: 0.567 µmol/min/mg (substrate aniline, p-nitrophenylacetate as an acetyl donor); 0.567 µmol/min/mg (substrates: aniline and p-nitrophenyl acetate); 0.602 µmol/min/mg (substrate isoniazid, p-nitrophenylacetate as an acetyl donor); 0.602 µmol/min/mg (substrates: isoniazid and p-nitrophenyl acetate); 0.629 µmol/min/mg (substrate aniline, AcCoA as an acetyl donor); 0.629 µmol/min/mg (substrates: aniline and acetyl-CoA); 0.841 µmol/min/mg (substrate p-aminobenzoic acid, p-nitrophenylacetate as an acetyl donor); 0.841 µmol/min/mg (substrates: p-aminobenzoic acid and p-nitrophenyl acetate); 1.04 µmol/min/mg (substrate 5-aminosalicylic acid, p-nitrophenylacetate as an acetyl donor); 1.04 µmol/min/mg (substrates: 5-aminosalicylic acid and p-nitrophenyl acetate); 1.47 µmol/min/mg (substrate 2-aminofluorene, p-nitrophenylacetate as an acetyl donor); 1.47 µmol/min/mg (substrates: 2-aminofluorene and p-nitrophenyl acetate); 2.22 µmol/min/mg (substrate p-anisidine, p-nitrophenylacetate as an acetyl donor); 2.22 µmol/min/mg (substrates: p-anisidine and p-nitrophenyl acetate); 2.324 µmol/min/mg (substrate isoniazid, AcCoA as an acetyl donor); 2.324 µmol/min/mg (substrates: isoniazid and acetyl-CoA); 2.99 µmol/min/mg (substrate hydralazine, p-nitrophenylacetate as an acetyl donor); 2.99 µmol/min/mg (substrates: hydralazine and p-nitrophenyl acetate); 8.2 µmol/min/mg (substrate p-aminobenzoic acid, AcCoA as an acetyl donor); 8.2 µmol/min/mg (substrates: p-aminobenzoic acid and acetyl-CoA); 13.5 µmol/min/mg (substrate p-anisidine, AcCoA as an acetyl donor); 13.5 µmol/min/mg (substrates: p-anisidine and acetyl-CoA); 29.55 µmol/min/mg (substrate hydralazine, AcCoA as an acetyl donor); 29.55 µmol/min/mg (substrates: hydralazine and acetyl-CoA); 44.71 µmol/min/mg (substrate 2-aminofluorene, AcCoA as an acetyl donor); 44.71 µmol/min/mg (substrates: 2-aminofluorene and acetyl-CoA); 73.3 µmol/min/mg (substrate 5-aminosalicylic acid, AcCoA as an acetyl donor); 73.3 µmol/min/mg (substrates: 5-aminosalicylic acid and acetyl-CoA)
pH optimum: 8 (assay at); 8 (activity assay)
Temperature optimum: 25 °C (assay at); 25 °C (activity assay)
Names used: arylamine N-acetyltransferase; arylamine N-acetyltransferase C; NAT; PANAT

Butcher, N.J.; Tetlow, N.L.; Cheung, C.; Broadhurst, G.M.; Minchin, R.F. Induction of human arylamine N-acetyltransferase type I by androgens in human prostate cancer cells (2007), Cancer Res., 67, 85-92.
Organisms: Homo sapiens
Protein: NAT1 (P18440) (NAT1 (P18440): isozyme NAT1; gene NAT1)
Natural substrates and products: acetyl-CoA + an arylamine -> CoA + an N-acetylarylamine; the human enzyme NAT1 bioactivates arylamine and heterocyclic amine carcinogens present in red meat and tobacco products, overview
Cofactors: acetyl-CoA
Activators (+): the androgen R1881 induces the enzyme about 4.5fold in androgen receptor AR-positive prostate cell lines 22Rv1 and LNCaP, but not in the AR-negative PC-3, HK-293, or HeLa cells, androgen up-regulation of NAT1 is prevented by the AR antagonist flutamide, the effect of R1881 may not be by direct transcriptional activation of NAT1, overview; R1881 (the androgen R1881 induces NAT1 activity in androgen receptor-positive prostate cancer cells)
Specific activity: it is shown that NAT1 activity is induced by synthetic androgen R1881 in androgen receptor (AR)-positive prostate lines 22Rv1 and LNCaP, but not in the AR-negative PC-3, HK-293, or HeLa cells. The effect of R1881 is dose dependent, with an EC50 for R1881 of 1.6 nmol/L; 0.01 µmol/min/mg (HEK-293 cell, treated with R1881); 0.01 µmol/min/mg (PC-3 cell); 0.0104 µmol/min/mg (effect of androgen receptor expression in PC-3 cells, control, plus R1881); 0.0109 µmol/min/mg (effect of androgen receptor expression in PC-3 cells, plus pCMV-AR3.1, plus R1881); 0.011 µmol/min/mg (HEK-293 cell); 0.011 µmol/min/mg (PC-3 cell, treated with R1881); 0.0113 µmol/min/mg (effect of androgen receptor expression in PC-3 cells, control); 0.0115 µmol/min/mg (effect of androgen receptor expression in PC-3 cells, plus pCMV-AR3.1); 0.014 µmol/min/mg (HeLa cell); 0.015 µmol/min/mg (HeLa cell, treated with R1881); 0.038 µmol/min/mg (22Rv1 cell, plus R1881, plus flutamide); 0.04 µmol/min/mg (22Rv1 cell, 24h); 0.04 µmol/min/mg (22Rv1 cell, 48h); 0.04 µmol/min/mg (22Rv1 cell, plus bicalutamide, 24h); 0.04 µmol/min/mg (22Rv1 cell, plus bicalutamide, 48h); 0.04 µmol/min/mg (22Rv1 cell, plus R1881, plus bicalutamide); 0.04 µmol/min/mg (22Rv1 cell, plus R1881, plus bicalutamide, 24h); 0.042 µmol/min/mg (22Rv1 cell, plus DMSO); 0.045 µmol/min/mg (LNCaP cell); 0.046 µmol/min/mg (22Rv1 cells and LNCAP cells (both androgene-positive lines) show a high basal level of NAT1 activity between 46-51 nmol/min/mg protein); 0.05 µmol/min/mg (22Rv1 cell); 0.07 µmol/min/mg (22Rv1 cell, plus R1881); 0.07 µmol/min/mg (LNCaP cell, treated with R1881); 0.08 µmol/min/mg (22Rv1 cell, plus R1881, 24h); 0.13 µmol/min/mg (22Rv1 cell, treated with R1881); 0.14 µmol/min/mg (22Rv1 prostate cells upon treatment with 100 nmol of synthetic androgen R1881 for 24h)
Localisation: cytoplasm (NAT1 expression is detected in the cytoplasm as well as in the nucleus); nucleus (NAT1 expression is detected in the cytoplasm as well as in the nucleus)
Source tissue: 22Rv1 cell; 22Rv1 cell (a prostate cancer cell line); 22Rv1 cell (NAT1 expression is up-regulated by synthetic androgen R1881 in androgen receptor (AR)-positive prostate lines 22Rv1. Androgen up-regulation of NAT1 is prevented by the androgen antagonist flutamide); HEK-293 cell; HeLa cell; LNCaP cell; LNCaP cell (a prostate cancer cell line); PC-3 cell; prostate gland (NAT1 is strongly localized to androgen-positive epithelium in human prostate)
Molecular weight: 33000 Da (SDS-PAGE); 33000 Da (determined by SDS-PAGE and Western Blot analysis)
pH optimum: 7.4 (assay at); 7.4 (activity assay)
Cloning: a series of constructs is cloned into the pGL3-enhancer; gene NAT1, DNA and amino acid sequence determnination and analysis, quantitative expression analysis
Application: medicine (it is shown that human NAT1 is induced by androgens, which may have implications for cancer risk in individuals); medicine (results show that human NAT1 is induced by androgens, which may have implications for cancer risk in individuals)
Names used: arylamine N-acetyltransferase; arylamine N-acetyltransferase type I; NAT1

Wu, L.T.; Tsou, M.F.; Ho, C.C.; Chuang, J.Y.; Kuo, H.M.; Chung, J.G. Berberine inhibits arylamine N-acetyltransferase activity and gene expression in Salmonella typhi (2005), Curr. Microbiol., 51, 255-261.
Organisms: Salmonella enterica subsp. enterica serovar Typhimurium
Protein: Salmonella Typhi
Natural substrates and products: acetyl-CoA + 2-aminofluorene -> CoA + 2-acetylaminofluorene
Cofactors: acetyl-CoA
Inhibitors (-): Berberine (berberine affects kinetic constants of NAT, 24 h berberine treatment decreases bacterial growth and amounts of 2-acetylaminofluorene in Salmonella typhimurium by downregulation of the NAT enzyme expression)
Names used: NAT

Walraven, J.M.; Trent, J.O.; Hein, D.W. Computational and eperimental aalyses of mammalian arylamine N-acetyltransferase structure and function (2007), Drug Metab. Dispos., 35, 1001-1007.
Organisms: Homo sapiens
Protein: NAT2 (P11245), NAT1 (P18440) (NAT2 (P11245): isozyme NAT2; isozyme NAT2; NAT1 (P18440): isozyme NAT1; isozyme NAT1)
Reaction and mechanism: acetyl-CoA + an arylamine = CoA + an N-acetylarylamine (structure-function analysis, Cys68-His107-Asp122 catalytic triad)
Natural substrates and products: acetyl-CoA + an arylamine -> CoA + an N-acetylarylamine (the enzyme is important for the activation and deactivation of exocyclic amine-containing pro-carcinogens, and for the metabolism of some pharmaceutical drugs)
Substrates and products: acetyl-CoA + an arylamine -> CoA + an N-acetylarylamine (the enzyme catalyzes the N-acetylation of arylamines and hydrazines and O-acetylation of N-hydroxy-arylamines and heterocyclic amines); acetyl-CoA + sulfamethazine -> ?
Cofactors: acetyl-CoA
Specific activity: 0.0005 µmol/min/mg (mutant GGSG); 0.0005 µmol/min/mg (mutant HHEH); 0.0006 µmol/min/mg (mutant GGSG); 0.0006 µmol/min/mg (mutant HHEH); 0.0013 µmol/min/mg (mutant GRSG); 0.0014 µmol/min/mg (mutant GRSG); 0.0055 µmol/min/mg (mutant GG); 0.006 µmol/min/mg (mutant GG); 0.0061 µmol/min/mg; 0.0064 µmol/min/mg
Source tissue: wide tissue distribution
Variants: construction of several insertion and deletion mutants of NAT2, overview; ANDH, human NAT2 mutant, a 17-residue segment is deleted and replaced; GG, human NAT2 mutant, a 17-residue segment is deleted and replaced; GGSG, human NAT2 mutant, a 17-residue segment is deleted and replaced; GRSG, human NAT2 mutant, a 17-residue segment is deleted and replaced; HHEH, human NAT2 mutant, a 17-residue segment is deleted and replaced; PHAG, human NAT2 mutant, a 17-residue segment is deleted and replaced; QEGST, human NAT2 mutant, a 17-residue segment is deleted and replaced; SDGSD, human NAT2 mutant, a 17-residue segment is deleted and replaced
Subunits: secondary structures of wild-type and mutant enzymes, structure-function analysis, computational docking of NAT substrates, NAT homology modeling based on crystal structures of bacteria with Protein Data Bank accession numbers 1E2T, 1W4T, 1GX3, and 2BSZ, overview
Temperature optimum: 37 °C (assay at); 37 °C (activity assay)
Temperature range: 30-50 °C (control); 30-33 °C (mutant GG)
Cloning: into the pKK223-3 bacterial expression vector for transformation of Escherichia coli JM105 cells; isozyme NAT2, DNA and amino acid sequence determination and analysis, expression of wild-type and mutants in Escherichia coli strain JM105
Names used: arylamine N-acetyltransferase; NAT; NAT2

Lee, Y.; Wu, T. Effects of 5-methoxypsoralen (5-MOP) on arylamine N-acetyltransferase activity in the stomach and colon of rats and human stomach and colon tumor cell lines (2005), In Vivo, 19, 1061-1070.
Organisms: Homo sapiens, Rattus norvegicus
Protein: Sprague-Dawley rats [Rattus norvegicus]
Natural substrates and products: acetyl-CoA + 2-aminofluorene -> CoA + 2-acetylaminofluorene [Homo sapiens, Rattus norvegicus]
Cofactors: acetyl-CoA [Homo sapiens, Rattus norvegicus]
Activators (+): 5-methoxypsoralen (i.e. 5-MOP, activates the enzyme at 50 mM and the further metabolism of the product of the enzyme catalytic reaction 2-acetylaminofluorene in the stomach and colon) [Rattus norvegicus]; 5-methoxypsoralen (i.e. 5-MOP, activates the enzyme at 50 mM in Colo 205 cells, inhibitory at lower dosage of 0.05-0.5 mM in Colo 205 cells and at 0.5-0.25 mM in SC-M1 cells, concentrations of 5-25 mM have no effect in Colo 205 cells) [Homo sapiens]
Inhibitors (-): 5-methoxypsoralen (i.e. 5-MOP, activates the enzyme at 50 mM in Colo 205 cells, inhibitory at lower dosage of 0.05-0.5 mM, concentrations of 5-25 mM have no effect in Colo 205 cells) [Homo sapiens]
Source tissue: Colo-205 cell [Homo sapiens]; colon [Homo sapiens]; colon (high activity) [Rattus norvegicus]; SC-M1 cell [Homo sapiens]; stomach [Homo sapiens, Rattus norvegicus]
Names used: NAT [Homo sapiens, Rattus norvegicus]

Minchin, R.F.; Hanna, P.E.; Dupret, J.M.; Wagner, C.R.; Rodrigues-Lima, F.; Butcher, N.J. Molecules in focus. Arylamine N-acetyltransferase I (2007), Int. J. Biochem. Cell Biol., 39, 1999-2005.
Organisms: Homo sapiens
Protein: NAT1 (P18440) (NAT1 (P18440): isozyme NAT1; isozyme NAT1)
Reaction and mechanism: acetyl-CoA + an arylamine = CoA + an N-acetylarylamine (molecular mechanism of arylamine acetylation by the catalytic triad of NAT1, overview, the catalytic triad is formed by Cys68, His107, and Asp122)
Natural substrates and products: acetyl-CoA + an arylamine -> CoA + an N-acetylarylamine
Cofactors: acetyl-CoA
Localisation: cytoplasm; soluble
Source tissue: epithelial cell
Variants: mutations responsible for reduced NAT1 stability and down-regulation occur in nature, the NAT1 slow acetylator phenotype is associated with a protection against spina bifida, a condition that is linked to the level of maternal folic acid intake; NAT1*10, phenotype has higher than normal activity in some tissues, associated with increased risk of cancer; NAT1*14, slow acetylator phenotype, loss of function alleles; NAT1*15, slow acetylator phenotype, loss of function alleles; NAT1*17, slow acetylator phenotype, loss of function alleles; NAT1*19, slow acetylator phenotype, loss of function alleles; NAT1*22, slow acetylator phenotype, loss of function alleles
Subunits: x * 33000, soluble NAT1, SDS-PAGE
Molecular weight: 33000 Da; 33000 Da (x * 33000, soluble NAT1, SDS-PAGE)
Cloning: gene NAT1, DNA and amino acid sequence determination and analysis, genetic organization, several splice variants of the NAT1 gene that are expressed from different promoters, expression analysis, the NAT1 gene is located on chromosome 8 at 8p21-22, a region known to be deleted in many human cancers
Names used: arylamine N-acetyltransferase I; NAT; NAT1

Suzuki, H.; Ohnishi, Y.; Horinouchi, S. Arylamine N-acetyltransferase responsible for acetylation of 2-aminophenols in Streptomyces griseus (2007), J. Bacteriol., 189, 2155-2159.
Organisms: Streptomyces griseus, Streptomyces griseus IFO 13350
Protein: natA (A2V7M5) (gene natA) [Streptomyces griseus, Streptomyces griseus IFO 13350]
Reaction and mechanism: acetyl-CoA + an arylamine = CoA + an N-acetylarylamine (Cys69, His108, and Asp125 form the catalytic triad) [Streptomyces griseus]
Natural substrates and products: acetyl-CoA + 2-aminophenol -> CoA + 2-acetylaminophenol [Streptomyces griseus, Streptomyces griseus IFO 13350]; acetyl-CoA + 3-amino-4-hydroxybenzaldehyde -> CoA + 3-acetylamino-4-hydroxybenzaldehyde (an intermediate of grixazone synthesis) [Streptomyces griseus, Streptomyces griseus IFO 13350]; acetyl-CoA + 3-amino-4-hydroxybenzoic acid -> CoA + 3-acetylamino-4-hydroxybenzoic acid (an intermediate of grixazone synthesis) [Streptomyces griseus]; acetyl-CoA + 5-aminosalicylic acid -> CoA + 5-acetylaminosalicylic acid [Streptomyces griseus]
Substrates and products: acetyl-CoA + 2-amino-4-chlorophenol -> CoA + 2-acetylamino-4-chlorophenol [Streptomyces griseus]; acetyl-CoA + 2-amino-4-methylphenol -> CoA + 2-acetylamino-4-methylphenol (best substrate) [Streptomyces griseus]; acetyl-CoA + 3-amino-4-hydroxybenzaldehyde -> CoA + 3-acetylamino-4-hydroxybenzaldehyde [Streptomyces griseus, Streptomyces griseus IFO 13350]; acetyl-CoA + 3-amino-4-hydroxybenzenesulfonic acid -> CoA + 3-acetylamino-4-hydroxybenzenesulfonic acid [Streptomyces griseus]; acetyl-CoA + 3-amino-4-hydroxybenzoic acid -> CoA + 3-acetylamino-4-hydroxybenzoic acid (best substrate) [Streptomyces griseus, Streptomyces griseus IFO 13350]; acetyl-CoA + 4-amino-3-hydroxybenzoic acid -> CoA + 4-acetylamino-3-hydroxybenzoic acid (low activity) [Streptomyces griseus]; substrate specificity, product identification by LC-MS, 4-aminobenzoic acid, 3-aminobenzoic acid, and aniline are poor substrates, overview [Streptomyces griseus, Streptomyces griseus IFO 13350]
Cofactors: acetyl-CoA [Streptomyces griseus]
KM: 0.81 mM for 2-amino-4-chlorophenol (pH 7.0, 30°C, recombinant enzyme) [Streptomyces griseus]; 1.4 mM for 2-Aminophenol (pH 7.0, 30°C, recombinant enzyme) [Streptomyces griseus]; 1.9 mM for 2-amino-4-methylphenol (pH 7.0, 30°C, recombinant enzyme) [Streptomyces griseus]; 2 mM for 3-Amino-4-hydroxybenzoic acid (pH 7.0, 30°C, recombinant enzyme) [Streptomyces griseus]; 2.6 mM for 3-amino-4-hydroxybenzaldehyde (pH 7.0, 30°C, recombinant enzyme) [Streptomyces griseus]; 12 mM for 3-amino-4-hydroxybenzenesulfonic acid (pH 7.0, 30°C, recombinant enzyme) [Streptomyces griseus]
kcat: 0.27 s-1 for 2-amino-4-chlorophenol (pH 7.0, 30°C, recombinant enzyme) [Streptomyces griseus]; 0.29 s-1 for 3-amino-4-hydroxybenzaldehyde (pH 7.0, 30°C, recombinant enzyme) [Streptomyces griseus]; 0.41 s-1 for 2-Aminophenol (pH 7.0, 30°C, recombinant enzyme) [Streptomyces griseus]; 1.1 s-1 for 3-amino-4-hydroxybenzenesulfonic acid (pH 7.0, 30°C, recombinant enzyme) [Streptomyces griseus]; 1.3 s-1 for 3-Amino-4-hydroxybenzoic acid (pH 7.0, 30°C, recombinant enzyme) [Streptomyces griseus]; 1.3 s-1 for 2-amino-4-methylphenol (pH 7.0, 30°C, recombinant enzyme) [Streptomyces griseus]
Specific activity: 0.29 µmol/min/mg (purified recombinant enzyme, with substrate 3-amino-4-hydroxybenzenesulfonic acid) [Streptomyces griseus]; 0.33 µmol/min/mg (purified recombinant enzyme, with substrate 3-amino-4-hydroxybenzaldehyde) [Streptomyces griseus]; 0.46 µmol/min/mg (purified recombinant enzyme, with substrate 2-amino-4-chlorophenol) [Streptomyces griseus]; 0.47 µmol/min/mg (purified recombinant enzyme, with substrate 2-aminophenol) [Streptomyces griseus]; 1.1 µmol/min/mg (purified recombinant enzyme, with substrate 3-amino-4-hydroxybenzoic acid or 2-amino-4-methylphenol) [Streptomyces griseus]
Localisation: cytosol [Streptomyces griseus]
Variants: construction of a natA disruption mutant that is catalytically inactive [Streptomyces griseus]
Subunits: monomer (1 * 34000, recombinant enzyme, SDS-PAGE) [Streptomyces griseus]
Molecular weight: 34000 Da (1 * 34000, recombinant enzyme, SDS-PAGE) [Streptomyces griseus]; 40000 Da (recombinant enzyme, gel filtration) [Streptomyces griseus]
pH optimum: 7 (assay at) [Streptomyces griseus]
Temperature optimum: 30 °C (assay at) [Streptomyces griseus]
Storage: 4°C, purified recombinant enzyme in 50 mM sodium phosphate, pH 7.0, 0.15 M NaCl, and 7.5 mM 2-mercaptoethanol, 2 weeks, stable [Streptomyces griseus]
Cloning: gene natA, DNA and amino acid sequence determination and analysis, genetic structure, expression as His-tagged enzyme in Escherichia coli strain BL21(DE3) [Streptomyces griseus]
Purification: recombinant His-tagged enzyme from Escherichia coli strain BL21(DE3) by nickel affinity chromatography and gel filtration [Streptomyces griseus]
Names used: NAT [Streptomyces griseus]

Liu, F.; Zhang, N.; Zhou, X.; Hanna, P.E.; Wagner, C.R.; Koepp, D.M.; Walters, K.J. Arylamine N-acetyltransferase aggregation and constitutive ubiquitylation (2006), J. Mol. Biol., 361, 482-492.
Organisms: Homo sapiens, Mesocricetus auratus
Protein: NAT2 (P11245), NAT1 (P18440) (NAT2 (P11245): isozyme NAT2; isozyme NAT2; NAT1 (P18440): isozyme NAT1; isozyme NAT1) [Homo sapiens]; NAT1 (P50292), NAT2 (P50293) (NAT1 (P50292): isozyme NAT1; isozyme NAT1; NAT2 (P50293): isozyme NAT2; isozyme NAT2) [Mesocricetus auratus]
Natural substrates and products: isozyme NAT1 acetylates and detoxifies arylamine carcinogens [Mesocricetus auratus, Homo sapiens]; isozyme NAT2 acetylates and detoxifies arylamine carcinogens [Mesocricetus auratus, Homo sapiens]
Substrates and products: 4-nitrophenyl acetate + 4-aminobenzoic acid -> 4-nitrophenol + N-acetyl-4-aminobenzoic acid [Mesocricetus auratus]
KM: 0.23 mM for 4-Aminobenzoic acid (pH 7.0, 25°C, recombinant wild-type enzyme) [Mesocricetus auratus]; 0.37 mM for 4-Aminobenzoic acid (pH 7.0, 25°C, recombinant mutant R64W) [Mesocricetus auratus]; 4.81 mM for 4-nitrophenyl acetate (pH 7.0, 25°C, recombinant mutant R64W) [Mesocricetus auratus]; 10 mM for 4-nitrophenyl acetate (pH 7.0, 25°C, recombinant wild-type enzyme) [Mesocricetus auratus]
kcat: 265 s-1 for 4-Aminobenzoic acid (pH 7.0, 25°C, recombinant mutant R64W, with 4-nitrophenyl acetate) [Mesocricetus auratus]; 265 s-1 for 4-Aminobenzoic acid (pH 7.0, 25°C, recombinant wild-type enzyme, with 4-nitrophenyl acetate) [Mesocricetus auratus]; 620 s-1 for 4-nitrophenyl acetate (pH 7.0, 25°C, recombinant mutant R64W, with 4-aminobenzoic acid) [Mesocricetus auratus]; 620 s-1 for 4-nitrophenyl acetate (pH 7.0, 25°C, recombinant wild-type enzyme, with 4-aminobenzoic acid) [Mesocricetus auratus]
Variants: humans harboring certain genetic variations within the NAT genes exhibit increased likelihood of developing various cancer types, especially urinary bladder cancer, polymorphisms, the mutants exhibit reduced cellular activity, which is proposed to be due to their constitutive ubiquitylation and enhanced proteasomal degradation, overview [Homo sapiens]; R64W (naturally occuring polymorphism in gene NAT1, the R64W mutation also causes constitutive ubiquitinylation and NAT1 to aggregate in cultured cells, does not interfere with NAT catalysis in vitro, overall protein structure and thermostability are not compromised) [Homo sapiens]; R64W (naturally occuring polymorphism in gene NAT2, the R64W mutation also causes constitutive ubiquitinylation and NAT2 to aggregate in cultured cells, does not interfere with NAT catalysis in vitro, overall protein structure and thermostability are not compromised) [Mesocricetus auratus]
pH optimum: 7 (assay at) [Mesocricetus auratus]
Temperature optimum: 25 °C (assay at) [Mesocricetus auratus]
Thermal stability: 56.3 °C (half-life of the acetylated state of recombinant R64W NAT at 25 °C, pH 7.0, cooperative unfolding is lost for the hamster NAT2 R64W variant) [Mesocricetus auratus]; 56.3 °C (half-life of the acetylated state of recombinant R64W NAT2 at 25 °C, pH 7.0, cooperative unfolding is lost for the hamster NAT2 R64W variant) [Mesocricetus auratus]; 88.3 °C (half-life of the acetylated state of recombinant wild-type NAT at 25 °C, pH 7.0, temperature-dependent unfolding of the wild-type enzyme is highly cooperative) [Mesocricetus auratus]; 88.3 °C (half-life of the acetylated state of recombinant wild-type NAT2 at 25 °C, pH 7.0, temperature-dependent unfolding of the wild-type enzyme is highly cooperative) [Mesocricetus auratus]
Cloning: expression of FLAG-tagged wild-type and mutant NAT2 in HEK-293T cells [Mesocricetus auratus]; expression of wild-type and mutant NAT1 in Escherichia coli [Homo sapiens]
Purification: recombinant wild-type and mutant enzymes NAT2 from HEK-293T cells by affinity chromatography [Mesocricetus auratus]; recombinant wild-type and mutant NAT1 from Escherichia coli [Homo sapiens]
Names used: NAT [Mesocricetus auratus, Homo sapiens]

Zhang, N.; Liu, L.; Liu, F.; Wagner, C.R.; Hanna, P.E.; Walters, K.J. NMR-based model reveals the structural determinants of mammalian arylamine N-acetyltransferase substrate specificity (2006), J. Mol. Biol., 363, 188-200.
Organisms: Homo sapiens, Mesocricetus auratus
Protein: NAT2 (P11245), NAT1 (P18440) (NAT2 (P11245): isozyme NAT2; isozyme NAT2; NAT1 (P18440): isozyme NAT1; isozyme NAT1) [Homo sapiens]; NAT2 (P50293) (isozyme NAT2; isozyme NAT2) [Mesocricetus auratus]
Natural substrates and products: 4-nitrophenyl acetate + 4-amino-3-methylbenzoic acid -> 4-nitrophenol + N-acetyl-4-amino-3-methylbenzoic acid [Mesocricetus auratus, Homo sapiens]; 4-nitrophenyl acetate + 4-aminobenzoic acid -> 4-nitrophenol + N-acetyl-4-aminobenzoic acid [Mesocricetus auratus]; 4-nitrophenyl acetate + 4-aminobenzoic acid -> 4-nitrophenol + N-acetyl-4-aminobenzoic acid (a sunscreen additive) [Homo sapiens]; 4-nitrophenyl acetate + 4-aminobiphenyl -> 4-nitrophenol + N-acetyl-4-aminobiphenyl [Mesocricetus auratus]; 4-nitrophenyl acetate + 4-aminobiphenyl -> 4-nitrophenol + N-acetyl-4-aminobiphenyl (a tobacco smoke carcinogen) [Homo sapiens]; the enzyme catalyzes the acetylation of arylamines, a key step in the detoxification of many carcinogens [Mesocricetus auratus, Homo sapiens]
Substrates and products: 4-nitrophenyl acetate + 4-amino-3-methylbenzoic acid -> 4-nitrophenol + N-acetyl-4-amino-3-methylbenzoic acid (substrate of isozyme NAT1) [Homo sapiens]; 4-nitrophenyl acetate + 4-amino-3-methylbenzoic acid -> 4-nitrophenol + N-acetyl-4-amino-3-methylbenzoic acid (very low activity with isozyme NAT2) [Homo sapiens]; 4-nitrophenyl acetate + 4-aminobenzoic acid -> 4-nitrophenol + N-acetyl-4-aminobenzoic acid (substrate of isozyme NAT1) [Homo sapiens]; 4-nitrophenyl acetate + 4-aminobenzoic acid -> 4-nitrophenol + N-acetyl-4-aminobenzoic acid (very low activity with isozyme NAT2) [Homo sapiens]; 4-nitrophenyl acetate + 4-aminobiphenyl -> 4-nitrophenol + N-acetyl-4-aminobiphenyl (substrate of isozyme NAT1) [Homo sapiens]; 4-nitrophenyl acetate + 4-aminobiphenyl -> 4-nitrophenol + N-acetyl-4-aminobiphenyl (very low activity with isozyme NAT2) [Homo sapiens]; acetyl-CoA + 2-toluidine -> CoA + N-acetyl-2-toluidine [Mesocricetus auratus, Homo sapiens]; poor activity wit 2-toluidine and other arylamines linked to bladder cancer [Mesocricetus auratus, Homo sapiens]; poor activity with 2-toluidine and other arylamines linked to bladder cancer [Homo sapiens]
KM: 0.049 mM for 4-Aminobenzoic acid (pH 7.0, 23°C, isozyme NAT1, with 4-nitrophenyl acetate) [Homo sapiens]; 0.061 mM for 4-Aminobenzoic acid (pH 7.0, 23°C, isozyme NAT2, with 4-nitrophenyl acetate) [Mesocricetus auratus]; 0.17 mM for 4-amino-3-methylbenzoic acid (pH 7.0, 23°C, isozyme NAT1, with 4-nitrophenyl acetate) [Homo sapiens]; 0.18 mM for 4-amino-3-methylbenzoic acid (pH 7.0, 23°C, isozyme NAT2, with 4-nitrophenyl acetate) [Mesocricetus auratus]; 1.1 mM for 2-toluidine (pH 7.0, 23°C, isozyme NAT2, with 4-nitrophenyl acetate) [Mesocricetus auratus]; 1.2 mM for 2-toluidine (pH 7.0, 23°C, isozyme NAT1, with 4-nitrophenyl acetate) [Homo sapiens]; 6.6 mM for 2-toluidine (pH 7.0, 23°C, isozyme NAT2, with 4-nitrophenyl acetate) [Homo sapiens]; 11 mM for 4-amino-3-methylbenzoic acid (pH 7.0, 23°C, isozyme NAT2, with 4-nitrophenyl acetate) [Homo sapiens]; 166 mM for 4-Aminobenzoic acid (pH 7.0, 23°C, isozyme NAT2, with 4-nitrophenyl acetate) [Homo sapiens]
kcat: 1.3 s-1 for 4-amino-3-methylbenzoic acid (pH 7.0, 23°C, isozyme NAT1, with 4-nitrophenyl acetate) [Homo sapiens]; 4.8 s-1 for 2-toluidine (pH 7.0, 23°C, isozyme NAT2, with 4-nitrophenyl acetate) [Mesocricetus auratus]; 6.3 s-1 for 2-toluidine (pH 7.0, 23°C, isozyme NAT1, with 4-nitrophenyl acetate) [Homo sapiens]; 14.2 s-1 for 4-amino-3-methylbenzoic acid (pH 7.0, 23°C, isozyme NAT2, with 4-nitrophenyl acetate) [Mesocricetus auratus]; 16.6 s-1 for 4-amino-3-methylbenzoic acid (pH 7.0, 23°C, isozyme NAT2, with 4-nitrophenyl acetate) [Homo sapiens]; 21 s-1 for 4-Aminobenzoic acid (pH 7.0, 23°C, isozyme NAT2, with 4-nitrophenyl acetate) [Homo sapiens]; 72 s-1 for 2-toluidine (pH 7.0, 23°C, isozyme NAT2, with 4-nitrophenyl acetate) [Homo sapiens]; 127 s-1 for 4-Aminobenzoic acid (pH 7.0, 23°C, isozyme NAT1, with 4-nitrophenyl acetate) [Homo sapiens]; 230 s-1 for 4-Aminobenzoic acid (pH 7.0, 23°C, isozyme NAT2, with 4-nitrophenyl acetate) [Mesocricetus auratus]
Subunits: secondary structure analysis of isozyme NAT1, comparison to the hamster isozyme NAT2, homology modeling, overview [Homo sapiens]; secondary structure analysis of isozyme NAT2, comparison to the human isozyme NAT1, homology modeling, overview [Mesocricetus auratus]
pH optimum: 7 (assay at) [Mesocricetus auratus, Homo sapiens]
Temperature optimum: 23 °C (assay at) [Mesocricetus auratus, Homo sapiens]
Names used: NAT [Mesocricetus auratus, Homo sapiens]